Lornoxicam Predicted Metabolism Pathway new (PW176085)

Organism: Homo sapiens
Category: Metabolic

Summary:
Metabolites of Lornoxicam are predicted with biotransformer.

Proteins:
Cytochrome P450 3A4 (CYP3A4, P08684)

Compounds and other labels in the diagram:
Liver; Lornoxicam

References:
PMID 35536252